ATP8B2-CDC50A P4-ATPase complex
Type: complex
Organism: Homo sapiens
Identifier: SIGNOR-C672
Members: TMEM30A, ATP8B2

Targets:
1. ATP8B2-CDC50A P4-ATPase complex (complex) up-regulates Phospholipid_translocation (phenotype) (indirect). PMID 30509129